Glycosylphosphatidylinositol(GPI)-anchor biosynthesis
Source: KEGG, through Pathway Commons. Organism: Homo sapiens.
Linked maps: Glycerophospholipid metabolism; N-Glycan biosynthesis
Genes (17): DPM2, GPLD1, PIGA, PIGC, PIGF, PIGG, PIGH, PIGL, PIGM, PIGN, PIGO, PIGP, PIGQ, PIGW, PIGX, PIGY, PIGZ
Small molecules (22): (ethanolamineP) mannose (a1-2) (ethanolamineP) mannose (a1-6) (ethanolamineP) mannose (a1-4) glucosaminyl-acyl-PI; 1-phosphatidyl-1D-myo-inositol; 6-(N-acetyl-alpha-D-glucosaminyl)-1-phosphatidyl-1D-myo-inositol; 6-(alpha-D-glucosaminyl)-1-phosphatidyl-1D-myo-inositol; 6-(alpha-D-glucosaminyl)-1D-myo-inositol; 6-(alpha-D-glucosaminyl)-O-acyl-1-phosphatidyl-1D-myo-inositol; 6-O-[alpha-D-mannosyl-(1->4)-alpha-D-glucosaminyl]-O-acyl-1-phosphatidyl-1D-myo-inositol; 6-O-\{2-O-[(2-aminoethyl)phosphoryl]-alpha-D-mannosyl-(1->4)-alpha-D-glucosaminyl\}-O-acyl-1-phosphatidyl-1D-myo-inositol; 6-O-\{alpha-D-mannosyl-(1->2)-alpha-D-mannosyl-(1->6)-2-O-[(2-aminoethyl)phosphoryl]-alpha-D-mannosyl-(1->4)-alpha-D-glucosaminyl\}-O-acyl-1-phosphatidyl-1D-myo-inositol; 6-[6-(2-aminoethylphosphoryl)-alpha-mannosyl-(1->6)-2-(2-aminoethylphosphoryl)-alpha-mannosyl-(1->6)-alpha-2-(2-aminoethylphosphoryl)mannosyl-(1->4)-alpha-glucosaminyl]-O-acyl-1-phosphatidyl-1D-myo-inositol; D-mannose 6-phosphate; UDP; UDP-N-acetyl-alpha-D-glucosamine; acetic acid; coenzyme A; diglyceride; dolichyl D-mannosyl phosphate; dolichyl phosphate; hypoxanthine; palmitoyl-CoA; phosphatidic acid; phosphatidylethanolamine
The pairs below are inferred automatically from reactions and complexes. Any citations are for those, not for the pair itself.

Binary relations derived from the pathway's reactions:
- Each of DPM2, PIGA, PIGC, PIGH, PIGP, PIGQ catalyses a step that precedes the step catalysed by PIGL [PMID 7680492, 8193350, 8407896, 8806613, 8900170, 9325057 and 11 more].
- PIGF catalyses a step that precedes the step catalysed by PIGG, PIGN; PIGZ [PMID 8463218, 10781593, 15208306, 15632136].
- PIGG catalyses a step that precedes the step catalysed by PIGF, PIGN, PIGO.
- PIGL catalyses a step that precedes the step catalysed by DPM2, GPLD1, PIGA, PIGC, PIGH, PIGP, PIGQ, PIGY; PIGW [PMID 10085243, 10089216, 14517336, 14742432].
- Each of PIGM, PIGX catalyses a step that precedes the step catalysed by PIGN [PMID 10069808, 10574991, 11159918, 11226175, 15635094]; PIGW, PIGZ.
- PIGN catalyses a step that precedes the step catalysed by PIGF, PIGO [PMID 8463218, 10574991, 10781593]; PIGG, PIGM, PIGX.
- PIGO catalyses a step that precedes the step catalysed by PIGG [PMID 8463218, 10781593, 15208306, 15632136]; PIGN; PIGZ [PMID 8463218, 10781593, 15208306].
- PIGW catalyses a step that precedes the step catalysed by GPLD1, PIGL, PIGM, PIGX.
- PIGY catalyses a step that precedes the step catalysed by PIGL [PMID 8900170, 9463366, 10089216, 10944123, 14742432, 16162815].
- PIGZ catalyses a step that precedes the step catalysed by PIGM, PIGX.
- 6-(N-acetyl-alpha-D-glucosaminyl)-1-phosphatidyl-1D-myo-inositol is consumed under control of DPM2, PIGA, PIGC, PIGH, PIGL, PIGP, PIGQ, PIGY.
- Each of coenzyme A, palmitoyl-CoA is consumed under control of PIGW.
- acetic acid is consumed under control of PIGL.
- dolichyl D-mannosyl phosphate is consumed under control of PIGM, PIGX [PMID 11226175, 15635094]; PIGZ [PMID 15208306].
- phosphatidylethanolamine is consumed under control of PIGF, PIGO [PMID 8463218, 10781593, 15208306, 15632136]; PIGG [PMID 15208306, 15632136]; PIGN [PMID 10574991].
- dolichyl phosphate is consumed under control of PIGM, PIGX.
- Each of UDP-N-acetyl-alpha-D-glucosamine, 1-phosphatidyl-1D-myo-inositol, UDP is consumed under control of DPM2, PIGA, PIGC, PIGH, PIGP, PIGQ, PIGY.
- 6-(alpha-D-glucosaminyl)-1-phosphatidyl-1D-myo-inositol is consumed under control of GPLD1, PIGL; PIGW [PMID 14517336].
- Each of D-mannose 6-phosphate, (ethanolamineP) mannose (a1-2) (ethanolamineP) mannose (a1-6) (ethanolamineP) mannose (a1-4) glucosaminyl-acyl-PI is consumed under control of PIGG.
- diglyceride is consumed under control of PIGF, PIGG, PIGN, PIGO.
- 6-(alpha-D-glucosaminyl)-O-acyl-1-phosphatidyl-1D-myo-inositol is consumed under control of PIGM, PIGW, PIGX.
- 6-O-[alpha-D-mannosyl-(1->4)-alpha-D-glucosaminyl]-O-acyl-1-phosphatidyl-1D-myo-inositol is consumed under control of PIGM, PIGX; PIGN [PMID 10069808, 10574991, 11159918].
- 6-O-\{2-O-[(2-aminoethyl)phosphoryl]-alpha-D-mannosyl-(1->4)-alpha-D-glucosaminyl\}-O-acyl-1-phosphatidyl-1D-myo-inositol is consumed under control of PIGN.
- 6-O-\{alpha-D-mannosyl-(1->2)-alpha-D-mannosyl-(1->6)-2-O-[(2-aminoethyl)phosphoryl]-alpha-D-mannosyl-(1->4)-alpha-D-glucosaminyl\}-O-acyl-1-phosphatidyl-1D-myo-inositol is consumed under control of PIGF, PIGO [PMID 8463218, 10781593]; PIGZ [PMID 15208306].
- 6-[6-(2-aminoethylphosphoryl)-alpha-mannosyl-(1->6)-2-(2-aminoethylphosphoryl)-alpha-mannosyl-(1->6)-alpha-2-(2-aminoethylphosphoryl)mannosyl-(1->4)-alpha-glucosaminyl]-O-acyl-1-phosphatidyl-1D-myo-inositol is consumed under control of PIGF, PIGO.
- 6-(N-acetyl-alpha-D-glucosaminyl)-1-phosphatidyl-1D-myo-inositol is used to produce 1-phosphatidyl-1D-myo-inositol, 6-(alpha-D-glucosaminyl)-1-phosphatidyl-1D-myo-inositol, UDP-N-acetyl-alpha-D-glucosamine, acetic acid.
- coenzyme A is used to produce 6-(alpha-D-glucosaminyl)-1-phosphatidyl-1D-myo-inositol, palmitoyl-CoA.
- acetic acid is used to produce 6-(N-acetyl-alpha-D-glucosaminyl)-1-phosphatidyl-1D-myo-inositol.
- palmitoyl-CoA is used to produce 6-(alpha-D-glucosaminyl)-O-acyl-1-phosphatidyl-1D-myo-inositol, coenzyme A.
- dolichyl D-mannosyl phosphate is used to produce 6-O-[alpha-D-mannosyl-(1->4)-alpha-D-glucosaminyl]-O-acyl-1-phosphatidyl-1D-myo-inositol, dolichyl phosphate, hypoxanthine.
- phosphatidylethanolamine is used to produce diglyceride [PMID 8463218, 10574991, 10781593, 15208306, 15632136]; (ethanolamineP) mannose (a1-2) (ethanolamineP) mannose (a1-6) (ethanolamineP) mannose (a1-4) glucosaminyl-acyl-PI, 6-O-\{2-O-[(2-aminoethyl)phosphoryl]-alpha-D-mannosyl-(1->4)-alpha-D-glucosaminyl\}-O-acyl-1-phosphatidyl-1D-myo-inositol, 6-[6-(2-aminoethylphosphoryl)-alpha-mannosyl-(1->6)-2-(2-aminoethylphosphoryl)-alpha-mannosyl-(1->6)-alpha-2-(2-aminoethylphosphoryl)mannosyl-(1->4)-alpha-glucosaminyl]-O-acyl-1-phosphatidyl-1D-myo-inositol.
- dolichyl phosphate is used to produce 6-(alpha-D-glucosaminyl)-O-acyl-1-phosphatidyl-1D-myo-inositol, dolichyl D-mannosyl phosphate.
- Each of UDP-N-acetyl-alpha-D-glucosamine, 1-phosphatidyl-1D-myo-inositol is used to produce 6-(N-acetyl-alpha-D-glucosaminyl)-1-phosphatidyl-1D-myo-inositol, UDP.
- 6-(alpha-D-glucosaminyl)-1-phosphatidyl-1D-myo-inositol is used to produce 6-(N-acetyl-alpha-D-glucosaminyl)-1-phosphatidyl-1D-myo-inositol, 6-(alpha-D-glucosaminyl)-1D-myo-inositol, 6-(alpha-D-glucosaminyl)-O-acyl-1-phosphatidyl-1D-myo-inositol, coenzyme A, phosphatidic acid.
- D-mannose 6-phosphate is used to produce (ethanolamineP) mannose (a1-2) (ethanolamineP) mannose (a1-6) (ethanolamineP) mannose (a1-4) glucosaminyl-acyl-PI, diglyceride.
- UDP is used to produce 1-phosphatidyl-1D-myo-inositol, UDP-N-acetyl-alpha-D-glucosamine.
- diglyceride is used to produce 6-O-[alpha-D-mannosyl-(1->4)-alpha-D-glucosaminyl]-O-acyl-1-phosphatidyl-1D-myo-inositol, 6-O-\{alpha-D-mannosyl-(1->2)-alpha-D-mannosyl-(1->6)-2-O-[(2-aminoethyl)phosphoryl]-alpha-D-mannosyl-(1->4)-alpha-D-glucosaminyl\}-O-acyl-1-phosphatidyl-1D-myo-inositol, D-mannose 6-phosphate, phosphatidylethanolamine.
- 6-(alpha-D-glucosaminyl)-O-acyl-1-phosphatidyl-1D-myo-inositol is used to produce 6-(alpha-D-glucosaminyl)-1-phosphatidyl-1D-myo-inositol, 6-O-[alpha-D-mannosyl-(1->4)-alpha-D-glucosaminyl]-O-acyl-1-phosphatidyl-1D-myo-inositol, dolichyl phosphate, palmitoyl-CoA.
- 6-O-[alpha-D-mannosyl-(1->4)-alpha-D-glucosaminyl]-O-acyl-1-phosphatidyl-1D-myo-inositol is used to produce 6-(alpha-D-glucosaminyl)-O-acyl-1-phosphatidyl-1D-myo-inositol, 6-O-\{2-O-[(2-aminoethyl)phosphoryl]-alpha-D-mannosyl-(1->4)-alpha-D-glucosaminyl\}-O-acyl-1-phosphatidyl-1D-myo-inositol, diglyceride, dolichyl D-mannosyl phosphate.
- 6-O-\{2-O-[(2-aminoethyl)phosphoryl]-alpha-D-mannosyl-(1->4)-alpha-D-glucosaminyl\}-O-acyl-1-phosphatidyl-1D-myo-inositol is used to produce 6-O-[alpha-D-mannosyl-(1->4)-alpha-D-glucosaminyl]-O-acyl-1-phosphatidyl-1D-myo-inositol, phosphatidylethanolamine.
- 6-O-\{alpha-D-mannosyl-(1->2)-alpha-D-mannosyl-(1->6)-2-O-[(2-aminoethyl)phosphoryl]-alpha-D-mannosyl-(1->4)-alpha-D-glucosaminyl\}-O-acyl-1-phosphatidyl-1D-myo-inositol is used to produce 6-[6-(2-aminoethylphosphoryl)-alpha-mannosyl-(1->6)-2-(2-aminoethylphosphoryl)-alpha-mannosyl-(1->6)-alpha-2-(2-aminoethylphosphoryl)mannosyl-(1->4)-alpha-glucosaminyl]-O-acyl-1-phosphatidyl-1D-myo-inositol, diglyceride, dolichyl phosphate, hypoxanthine.
- 6-[6-(2-aminoethylphosphoryl)-alpha-mannosyl-(1->6)-2-(2-aminoethylphosphoryl)-alpha-mannosyl-(1->6)-alpha-2-(2-aminoethylphosphoryl)mannosyl-(1->4)-alpha-glucosaminyl]-O-acyl-1-phosphatidyl-1D-myo-inositol is used to produce 6-O-\{alpha-D-mannosyl-(1->2)-alpha-D-mannosyl-(1->6)-2-O-[(2-aminoethyl)phosphoryl]-alpha-D-mannosyl-(1->4)-alpha-D-glucosaminyl\}-O-acyl-1-phosphatidyl-1D-myo-inositol, phosphatidylethanolamine.
- (ethanolamineP) mannose (a1-2) (ethanolamineP) mannose (a1-6) (ethanolamineP) mannose (a1-4) glucosaminyl-acyl-PI is used to produce D-mannose 6-phosphate, phosphatidylethanolamine.
- Each of DPM2, PIGA, PIGC, PIGH, PIGP, PIGQ, PIGY controls production of 1-phosphatidyl-1D-myo-inositol, 6-(N-acetyl-alpha-D-glucosaminyl)-1-phosphatidyl-1D-myo-inositol, UDP, UDP-N-acetyl-alpha-D-glucosamine.
- GPLD1 controls production of 6-(alpha-D-glucosaminyl)-1D-myo-inositol, phosphatidic acid.
- Each of PIGF, PIGO controls production of 6-O-\{alpha-D-mannosyl-(1->2)-alpha-D-mannosyl-(1->6)-2-O-[(2-aminoethyl)phosphoryl]-alpha-D-mannosyl-(1->4)-alpha-D-glucosaminyl\}-O-acyl-1-phosphatidyl-1D-myo-inositol, 6-[6-(2-aminoethylphosphoryl)-alpha-mannosyl-(1->6)-2-(2-aminoethylphosphoryl)-alpha-mannosyl-(1->6)-alpha-2-(2-aminoethylphosphoryl)mannosyl-(1->4)-alpha-glucosaminyl]-O-acyl-1-phosphatidyl-1D-myo-inositol, phosphatidylethanolamine; diglyceride [PMID 8463218, 10781593, 15208306, 15632136].
- PIGG controls production of (ethanolamineP) mannose (a1-2) (ethanolamineP) mannose (a1-6) (ethanolamineP) mannose (a1-4) glucosaminyl-acyl-PI, D-mannose 6-phosphate, phosphatidylethanolamine; diglyceride [PMID 15208306, 15632136].
- PIGL controls production of 6-(N-acetyl-alpha-D-glucosaminyl)-1-phosphatidyl-1D-myo-inositol; acetic acid [PMID 10089216, 14742432]; 6-(alpha-D-glucosaminyl)-1-phosphatidyl-1D-myo-inositol [PMID 10085243, 14742432].
- Each of PIGM, PIGX controls production of 6-(alpha-D-glucosaminyl)-O-acyl-1-phosphatidyl-1D-myo-inositol, dolichyl D-mannosyl phosphate, dolichyl phosphate; 6-O-[alpha-D-mannosyl-(1->4)-alpha-D-glucosaminyl]-O-acyl-1-phosphatidyl-1D-myo-inositol [PMID 11226175, 15635094].
- PIGN controls production of 6-O-[alpha-D-mannosyl-(1->4)-alpha-D-glucosaminyl]-O-acyl-1-phosphatidyl-1D-myo-inositol, 6-O-\{2-O-[(2-aminoethyl)phosphoryl]-alpha-D-mannosyl-(1->4)-alpha-D-glucosaminyl\}-O-acyl-1-phosphatidyl-1D-myo-inositol, phosphatidylethanolamine; diglyceride [PMID 10574991].
- PIGW controls production of 6-(alpha-D-glucosaminyl)-1-phosphatidyl-1D-myo-inositol, 6-(alpha-D-glucosaminyl)-O-acyl-1-phosphatidyl-1D-myo-inositol, coenzyme A, palmitoyl-CoA.
- PIGZ controls production of dolichyl phosphate, hypoxanthine.
- 6-(N-acetyl-alpha-D-glucosaminyl)-1-phosphatidyl-1D-myo-inositol reacts with UDP.
- coenzyme A reacts with 6-(alpha-D-glucosaminyl)-O-acyl-1-phosphatidyl-1D-myo-inositol.
- Each of acetic acid, palmitoyl-CoA reacts with 6-(alpha-D-glucosaminyl)-1-phosphatidyl-1D-myo-inositol.
- dolichyl D-mannosyl phosphate reacts with 6-(alpha-D-glucosaminyl)-O-acyl-1-phosphatidyl-1D-myo-inositol, 6-O-\{alpha-D-mannosyl-(1->2)-alpha-D-mannosyl-(1->6)-2-O-[(2-aminoethyl)phosphoryl]-alpha-D-mannosyl-(1->4)-alpha-D-glucosaminyl\}-O-acyl-1-phosphatidyl-1D-myo-inositol.
- phosphatidylethanolamine reacts with 6-O-[alpha-D-mannosyl-(1->4)-alpha-D-glucosaminyl]-O-acyl-1-phosphatidyl-1D-myo-inositol, 6-O-\{alpha-D-mannosyl-(1->2)-alpha-D-mannosyl-(1->6)-2-O-[(2-aminoethyl)phosphoryl]-alpha-D-mannosyl-(1->4)-alpha-D-glucosaminyl\}-O-acyl-1-phosphatidyl-1D-myo-inositol, D-mannose 6-phosphate.
- dolichyl phosphate reacts with 6-O-[alpha-D-mannosyl-(1->4)-alpha-D-glucosaminyl]-O-acyl-1-phosphatidyl-1D-myo-inositol.
- UDP-N-acetyl-alpha-D-glucosamine reacts with 1-phosphatidyl-1D-myo-inositol.
- diglyceride reacts with (ethanolamineP) mannose (a1-2) (ethanolamineP) mannose (a1-6) (ethanolamineP) mannose (a1-4) glucosaminyl-acyl-PI, 6-O-\{2-O-[(2-aminoethyl)phosphoryl]-alpha-D-mannosyl-(1->4)-alpha-D-glucosaminyl\}-O-acyl-1-phosphatidyl-1D-myo-inositol, 6-[6-(2-aminoethylphosphoryl)-alpha-mannosyl-(1->6)-2-(2-aminoethylphosphoryl)-alpha-mannosyl-(1->6)-alpha-2-(2-aminoethylphosphoryl)mannosyl-(1->4)-alpha-glucosaminyl]-O-acyl-1-phosphatidyl-1D-myo-inositol.